# ZNF350 (zinc finger protein 350)

Organism: Homo sapiens
Source: CollecTRI
Content: signed transcription factor to target gene interactions collected from curated and text-mined resources

Activated targets (1):
- ATXN2 (ataxin 2): ExTRI, TRRUST; PMID 20926453

Repressed targets (2):
- HMGA2 (high mobility group AT-hook 2): ExTRI, TRRUST; PMID 20007691
- GADD45A (growth arrest and DNA damage inducible alpha): ExTRI, GEREDB; PMID 14517299, 18350249, 20713352

Targets with no sign in the literature, counted as activated by default (7):
- ZNF350 (zinc finger protein 350): ExTRI; PMID 11161714, 20713352, 20926453
- TRIM28 (tripartite motif containing 28): ExTRI, TRRUST; PMID 15596820, 17079232, 22975076, 23991171
- ANGPT1 (angiopoietin 1): ExTRI; PMID 16843262
- CDKN1A (cyclin dependent kinase inhibitor 1A): ExTRI, NTNU curated; PMID 17079232
- AQP1 (aquaporin 1 (Colton blood group)): ExTRI; PMID 20926453
- RBBP8 (RB binding protein 8, endonuclease): TRRUST; PMID 20713352
- MMP9 (matrix metallopeptidase 9): GEREDB; PMID 19996286
